MNXR112956: fatty acylamide amidohydrolase

Reaction: (9Z)-octadecenoate (MNXM1364393) + NH4(+) (MNXM729302) = (9Z)-octadecenamide (MNXM5250) + H2O (WATER)
Mass and charge balanced.
Compounds:
- (9Z)-octadecenoate (MNXM1364393; chebi:30823), C18H33O2, charge -1, SMILES CCCCCCCC/C=C\CCCCCCCC(=O)[O-]
- NH4(+) (MNXM729302; chebi:28938), H4N, charge 1, SMILES [H][N+]([H])([H])[H]
- (9Z)-octadecenamide (MNXM5250; chebi:116314), C18H35NO, charge 0, SMILES CCCCCCCC/C=C\CCCCCCCC(N)=O
- H2O (WATER; mnx:WATER), H2O, charge 0, SMILES [H]O[H]
EC numbers: 3.5.1.99 (fatty acid amide hydrolase)

The same reaction in each source database:
- KEGG R09537 (fatty acylamide amidohydrolase): Oleamide + H2O <=> (9Z)-Octadecenoic acid + Ammonia
- MetaCyc RXN-10756: oleamide + H2O => oleate + ammonium
- Rhea 26506: (9Z)-octadecenamide + H2O = (9Z)-octadecenoate + NH4(+)
- ModelSEED rxn16379 (fatty acylamide amidohydrolase; FAAH; R09537; anandamide amidohydrolase; fatty acid amide hydrolase; oleamide hydrolase): H2O + Oleamide = NH3 + Oleate
- ModelSEED rxn21103 (FAAH; RXN-10756.e; anandamide amidohydrolase; fatty acid amide hydrolase; fatty acylamide amidohydrolase; oleamide hydrolase): H2O + Oleamide = NH3 + Oleate
- ModelSEED rxn44688: H2O + Oleamide = Oleate + NH4+
